Data on one enzyme class from the literature (BRENDA) (part 8 of 19)
Reaction: a D-amino acid + H2O + O2 = a 2-oxo carboxylate + NH3 + H2O2

Inhibitors (-) (continued):
- Ca2+ (83.1% residual activity at 10 mM); Xenopus laevis [Soma 2013]
- ceftriaxone; Homo sapiens [Hin 2015]
- chloramphenicol; Sus scrofa [Yagi 1971]
- chlorpromazine; Sus scrofa, Homo sapiens [Yagi 1971, Kawazoe 2007a, Iwana 2008, Sacchi 2012]
- chlorpromazine (FAD-competitive inhibitor); Rattus norvegicus [Frattini 2011]
- chlorpromazine (a non-specific DAO inhibitor); Rattus norvegicus [Zhao 2009a]
- chlorpromazine (competitive versus cofactor FAD); Homo sapiens [Caldinelli 2010]
- chlortetracycline; Sus scrofa [Yagi 1971]
- creatinine (75 mM, 86% inhibition); Cyprinus carpio [Sarower 2005]
- crotonate; Rattus norvegicus [Frattini 2011]
- crotonate (89.2% residual activity at 10 mM); Rubrobacter xylanophilus [Takahashi 2014]
- crotonic acid (D-phenylglycine oxidation); Rhodotorula toruloides [Pollegioni 1992]
- cysteine; Sus scrofa [Hamilton 1982]
- D-2-Hydroxy-3-methylvalerate (D-alanine oxidation); Sus scrofa [Dixon 1965b]
- D-alanine; Homo sapiens [Rachadech 2020]
- D-Dopa; Homo sapiens [Murtas 2017]
- D-lactate (slight, D-alanine oxidation); Sus scrofa [Dixon 1965b]
- D-malate (10 mM, 13.5% inhibition); Rasamsonia emersonii [Shimekake 2019]
- D-proline; Homo sapiens [Rachadech 2020]
- D-serine; Homo sapiens [Sacchi 2012, Rachadech 2020]
- D-Tyr; Rubrobacter xylanophilus [Takahashi 2014]
- dCMP; Sus scrofa [Bergmeyer 1974]
- DELTA1-Piperidine 2-carboxylate (D-lysine oxidation); Sus scrofa [Yagi 1971]
- dephospho-CoA; Sus scrofa [Hamilton 1982]
- DL-2-hydroxybutyrate (D-alanine oxidation); Sus scrofa [Dixon 1965b]
- DL-2-Hydroxyoctanoate (D-alanine oxidation); Sus scrofa [Dixon 1965b]
- EDTA; uncultured bacterium [Ou 2015]
- Ethacrynic acid; Sus scrofa [Hamilton 1982]
- Flufenamic acid; Sus scrofa [Hamilton 1982]
- formaldehyde; Sus scrofa [Hamilton 1982]
- Furosemide; Sus scrofa [Hamilton 1982]
- glutaryl-7-aminocephalosporanic acid; Sus scrofa, Trigonopsis variabilis [Pollegioni 2004, Wong 2010]
- glutaryl-7-aminocephalosporanic acid (noncompetitive); Rhodotorula toruloides, Trigonopsis variabilis [Pollegioni 2004]
- Glycyl-DL-norvaline (slight, D-alanine oxidation); Sus scrofa [Dixon 1965b]
- glycyl-DL-phenylalanine (slight, D-alanine oxidation); Sus scrofa [Dixon 1965b]
- Glycyl-DL-tryptophan (slight, D-alanine oxidation); Sus scrofa [Dixon 1965b]
- Glycyl-DL-valine (slight, D-alanine oxidation); Sus scrofa [Dixon 1965b]
- glyoxylate; Trigonopsis variabilis [Kubicek-Pranz 1985]
- H2O2; Sus scrofa [Hamilton 1982]
- H2O2 (product inhibition, competitive versus cephalosporin); Rhodotorula toruloides, Trigonopsis variabilis [Pollegioni 2004]
- H2O2 (product inhibition, noncompetitive versus cephalosporin); Sus scrofa [Pollegioni 2004]
- Hg2+; Neurospora crassa [Rosenfeld 1977]
- Hg2+ (1 mM); [Candida] boidinii [Yurimoto 2001]
- HgCl2 (0.1 mM, 71% inhibition); Cyprinus carpio [Sarower 2005]
- Histidyl-histidine (slight, D-alanine oxidation); Sus scrofa [Dixon 1965b]
- indomethacin; Sus scrofa [Hamilton 1982]
- iodoacetamide (1 mM); [Candida] boidinii [Yurimoto 2001]
- iodoacetamide (89.8% residual activity at 1 mM); Xenopus laevis [Soma 2013]
- iodoacetate (81.6% residual activity at 1 mM); Xenopus laevis [Soma 2013]
- KCl (about 30% residual activity at 250 mM KCl); Trigonopsis variabilis [Kopf 2011]
- kojic acid; Homo sapiens [Raje 2013]
- kojic acid (D-phenylglycine oxidation); Rhodotorula toruloides [Pollegioni 1992]
- L-histidine (D-histidine oxidation); Chlorella vulgaris [Pistorius 1977]
- L-leucine (D-alanine oxidation); Sus scrofa [Dixon 1965b]
- L-methionine (D-alanine oxidation); Sus scrofa [Dixon 1965b]
- L-methionine (slightly inhibited in the presence of L-methionine); Glutamicibacter protophormiae [Geueke 2007]
- L-norvaline (D-alanine oxidation); Sus scrofa [Dixon 1965b]
- malate (78.6% residual activity at 10 mM); Xenopus laevis [Soma 2013]
- malonate; Achatina achatina [Parveen 2001]
- Mefenamic acid; Sus scrofa [Hamilton 1982]
- Mersalyl; Sus scrofa [Hamilton 1982]
- methyl 2,3-dioxo-1,2,3,4-tetrahydropyrido[2,3-b]pyrazine-7-carboxylate; Homo sapiens, Rattus norvegicus, Sus scrofa [Xie 2016]
- Mg2+ (84.9% residual activity at 10 mM); Xenopus laevis [Soma 2013]
- NaCl (direct inhibition by NaCl is due to FAD dissociation); Trigonopsis variabilis [Kopf 2011]
- NADH; Sus scrofa [Hamilton 1982]
- NADPH; Sus scrofa [Hamilton 1982]
- nicotinate; Sus scrofa [Hamilton 1982]
- nicotinic acid (D-phenylglycine oxidation); Rhodotorula toruloides [Pollegioni 1992]
- p-Aminosalicylic acid; Sus scrofa [Yagi 1971]
- p-chloromercuribenzoate; Sus scrofa, Trigonopsis variabilis, Neurospora crassa, Chlorella vulgaris [Dixon 1965a, Yagi 1971, Berg 1976, Rosenfeld 1977, Pistorius 1977]
- p-chloromercuribenzoate (0.1 mM); [Candida] boidinii [Yurimoto 2001]
- p-chloromercuribenzoate (moderate inhibition (61.2% residual activity at 1 mM)); Xenopus laevis [Soma 2013]
- p-hydroxymercuribenzoate (significant inhibition (6.2% residual activity at 1 mM)); Xenopus laevis [Soma 2013]
- PCMB (75 mM, 93% inhibition); Cyprinus carpio [Sarower 2005]
- Penicillamine; Sus scrofa [Hamilton 1982]
- penicillin; Sus scrofa [Yagi 1971]
- Phenylbutazone; Sus scrofa [Hamilton 1982]
- Phenylmercuriacetate; Trigonopsis variabilis [Kubicek-Pranz 1985]
- phenylmethylsulfonyl fluoride (31.8% residual activity at 10 mM); Rubrobacter xylanophilus [Takahashi 2014]
- Picolinic acid (D-phenylglycine oxidation); Rhodotorula toruloides [Pollegioni 1992]
- pLG72 (activity decreases in the presence of pLG72 (0.27 mg/ml)); Sus scrofa [Sacchi 2008]
- pLG72 (acts as a negative effector of DAAO); Homo sapiens [Sacchi 2008]
- poly(methylene-co-guanidine) (in the presence of poly(methylene-co-guanidine) (1.8%, w/v) the enzyme activity decreases irreversibly with a half-life time of about 1.75 min at 25°C); Trigonopsis variabilis [Nahalka 2008]
- pyrrole-2-carboxylate; Sus scrofa [Hamilton 1982]
- Pyrrolidine (slight, D-alanine oxidation); Sus scrofa [Dixon 1965b]
- pyruvate (slight, D-alanine oxidation); Sus scrofa [Dixon 1965b]
- quinoxaline-2,3-dione; Homo sapiens, Rattus norvegicus, Sus scrofa [Xie 2016]
- riboflavin 5'-monophosphate; Sus scrofa [Yagi 1971]
- risperidone; Homo sapiens, Mus musculus, Sus scrofa [Abou El-Magd 2009]
- salicylate; Sus scrofa [Hamilton 1982]
- SDS; uncultured bacterium [Ou 2015]
- Silver nitrate (0.1 mM, 66% inhibition); Cyprinus carpio [Sarower 2005]
- Sodium benzoate; Rattus norvegicus [Wu 2006]
- Sodium benzoate (competitive inhibitor, inhibits the development of mechanical allodynia, caused by enhanced enzyme expression, in the spinal cord, overview); Rattus norvegicus [Zhao 2009a]
- Sodium benzoate (inhibits the enzyme activity by by impeding the interaction of the enzyme with the flavin prosthetic group); Homo sapiens [Nguyen 2009]
- Sodium benzoate (inhibits the enzyme activity by impeding the interaction of the enzyme with the flavin prosthetic group); Sus scrofa [Nguyen 2009]
- Straight-chain fatty acids; Sus scrofa [Dixon 1965b]
- streptomycin; Sus scrofa [Yagi 1971]
- succinate (90.7% residual activity at 1 mM); Xenopus laevis [Soma 2013]
- succinate semialdehyde; Sus scrofa [Hamilton 1982]
- sulfite; Rattus norvegicus [Frattini 2011]
- Tartrate (79.5% residual activity at 10 mM); Xenopus laevis [Soma 2013]
- thiophene-2-carboxylic acid; Homo sapiens [Kato 2018]
- trans-2-Pentenoic acid (D-phenylglycine oxidation); Rhodotorula toruloides [Pollegioni 1992]
- trifluoro-D-alanine (pseudo-substrate); Homo sapiens [Sacchi 2012]
- tropolone; Sus scrofa [Hamilton 1982]
- UMP; Sus scrofa [Bergmeyer 1974]
- Zn2+; Neurospora crassa, uncultured bacterium [Rosenfeld 1977, Ou 2015]
- Zn2+ (44% residual activity at 10 mM); Xenopus laevis [Soma 2013]

Ki:
- inhibition kinetics with risperidone, in vivo inhibition of cellular DAO activity in LLC-PK1 cells and cytotoxicity, overview; Homo sapiens, Sus scrofa [Abou El-Magd 2009]
- 0.0000017 mM for 5,6-dichloro-1,2-benzoxazol-3-ol (pH and temperature not specified in the publication); Homo sapiens [Hopkins 2013]
- 0.0000035 mM for 4H-thieno[3,2-b]pyrrole-5-carboxylic acid (pH and temperature not specified in the publication); Homo sapiens [Hopkins 2013]
- 0.0000072 mM for 4-[2-(4-chlorophenyl)ethyl]-1H-pyrrole-2-carboxylic acid (pH and temperature not specified in the publication); Homo sapiens [Hopkins 2013]
- 0.000013 mM for 3-hydroxy-2H-1-benzopyran-2-one (pH and temperature not specified in the publication); Homo sapiens [Hopkins 2013]
- 0.00019 mM for 3-(2-phenylethyl)-4H-furo[3,2-b]pyrrole-5-carboxylic acid (pH and temperature not specified in the publication); Homo sapiens [Hopkins 2013]
- 0.0007 mM for D-alanine (mutant P219L, pH 8.0, 25°C); Homo sapiens [Rachadech 2020]
- 0.0007 mM for D-serine (mutant P219L, pH 8.0, 25°C); Homo sapiens [Rachadech 2020]
- 0.0009 mM for D-proline (mutant P219L, pH 8.0, 25°C); Homo sapiens [Rachadech 2020]
- 0.0012 mM for D-alanine (wild-type, pH 8.0, 25°C); Homo sapiens [Rachadech 2020]
- 0.0017 mM for D-proline (wild-type, pH 8.0, 25°C); Homo sapiens [Rachadech 2020]
- 0.002 mM for benzoate (pH and temperature not specified in the publication); Homo sapiens [Hopkins 2013]
- 0.002 mM for D-serine (wild-type, pH 8.0, 25°C); Homo sapiens [Rachadech 2020]
- 0.007 mM for benzoate (at pH 7.0 and 25°C); Homo sapiens [Sacchi 2012]
- 0.16-1.4 mM for glutaryl-7-aminocephalosporanic acid (pH 8.5, 25°C); Sus scrofa [Pollegioni 2004]
- 0.265 mM for D-Tyr (at pH 8.0 and 60°C); Rubrobacter xylanophilus [Takahashi 2014]
- 0.4 mM for benzoate (in 75 mM sodium diphosphate buffer (pH 8.3) at 25°C); Rattus norvegicus [Frattini 2011]
- 0.7 mM for chlorpromazine (at pH 7.0 and 25°C); Homo sapiens [Sacchi 2012]
- 0.7 mM for chlorpromazine (mixed type inhibition); Homo sapiens [Iwana 2008]
- 0.7 mM for glutaryl-7-aminocephalosporanic acid (recombinant mutant F54A, pH 7.5, 22°C); Trigonopsis variabilis [Wong 2010]
- 0.7 mM for trifluoro-D-alanine (at pH 7.0 and 25°C); Homo sapiens [Sacchi 2012]
- 1.1 mM for glutaryl-7-aminocephalosporanic acid (recombinant mutant F54S, pH 7.5, 22°C); Trigonopsis variabilis [Wong 2010]
- 1.5 mM for glutaryl-7-aminocephalosporanic acid (recombinant wild-type enzyme, pH 7.5, 22°C); Trigonopsis variabilis [Wong 2010]
- 1.6 mM for anthranilate (in 75 mM sodium diphosphate buffer (pH 8.3) at 25°C); Rattus norvegicus [Frattini 2011]
- 10-14.1 mM for 7-(5-oxoadipoamido)cephalosporanic acid (pH 8.5, 25°C); Sus scrofa [Pollegioni 2004]
- 11.8-26.5 mM for glutaryl-7-aminocephalosporanic acid (pH 8.5, 25°C); Rhodotorula toruloides [Pollegioni 2004]
- 12.5 mM for benzoate (pH 8.0, 37°C); Cyprinus carpio [Sarower 2005]
- 23.6 mM for 7-(5-oxoadipoamido)cephalosporanic acid (pH 8.5, 25°C); Rhodotorula toruloides [Pollegioni 2004]
- 27.2 mM for 7-(5-oxoadipoamido)cephalosporanic acid (pH 8.5, 25°C); Trigonopsis variabilis [Pollegioni 2004]
- 3.8 mM for glutaryl-7-aminocephalosporanic acid (recombinant mutant F54Y, pH 7.5, 22°C); Trigonopsis variabilis [Wong 2010]
- 3.9 mM for H2O2 (pH 8.5, 25°C); Sus scrofa [Pollegioni 2004]
- 315 mM for L-methionine (at 30°C); Glutamicibacter protophormiae [Geueke 2007]
- 33.1 mM for H2O2 (pH 8.5, 25°C); Rhodotorula toruloides [Pollegioni 2004]
- 36 mM for H2O2 (pH 8.5, 25°C); Trigonopsis variabilis [Pollegioni 2004]
- 41.3 mM for D-Dopa (pH 8.5, 25°C); Homo sapiens [Murtas 2017]
- 5.1 mM for creatinine (pH 8.0, 37°C); Cyprinus carpio [Sarower 2005]
- 6 mM for PCMB (pH 8.0, 37°C); Cyprinus carpio [Sarower 2005]
- 7 mM for benzoate; Homo sapiens [Kawazoe 2006]
- 8.1-25.3 mM for glutaryl-7-aminocephalosporanic acid (pH 8.5, 25°C); Trigonopsis variabilis [Pollegioni 2004]
- 85 mM for NaCl (in 100 mM potassium phosphate buffer pH 8.0, at 30°C); Trigonopsis variabilis [Kopf 2011]

IC50:
- IC50 with substrate D-aspartate, overview; Homo sapiens [Duplantier 2009]
- 0.0000014 mM for 4H-furo[3,2-b]pyrrole-5-carboxylic acid (in 50 mM potassium phosphate buffer (pH 7.5), at 22°C); Homo sapiens [Hondo 2013]
- 0.0000014 mM for 6-[2-(3-fluorophenyl)ethyl]-4-hydroxypyridazin-3(2H)-one (in 50 mM potassium phosphate buffer (pH 7.5), at 22°C); Homo sapiens [Hondo 2013]
- 0.0000015 mM for 6-[2-(3,5-difluorophenyl)ethyl]-4-hydroxypyridazin-3(2H)-one (in 50 mM potassium phosphate buffer (pH 7.5), at 22°C); Homo sapiens [Hondo 2013]
- 0.000002 mM for 6-[2-(2-fluorophenyl)ethyl]-4-hydroxypyridazin-3(2H)-one (in 50 mM potassium phosphate buffer (pH 7.5), at 22°C); Homo sapiens [Hondo 2013]
- 0.0000021 mM for 4-hydroxy-6-[2-(3-methoxyphenyl)ethyl]pyridazin-3(2H)-one (in 50 mM potassium phosphate buffer (pH 7.5), at 22°C); Homo sapiens [Hondo 2013]
- 0.0000022 mM for 4-hydroxy-6-(phenoxymethyl)pyridazin-3(2H)-one (in 50 mM potassium phosphate buffer (pH 7.5), at 22°C); Homo sapiens [Hondo 2013]
- 0.0000024 mM for 4-hydroxy-6-[2-[3-(trifluoromethyl)phenyl]ethyl]pyridazin-3(2H)-one (in 50 mM potassium phosphate buffer (pH 7.5), at 22°C); Homo sapiens [Hondo 2013]
- 0.0000027 mM for 6-[2-(4-chlorophenyl)ethyl]-4-hydroxypyridazin-3(2H)-one (in 50 mM potassium phosphate buffer (pH 7.5), at 22°C); Homo sapiens [Hondo 2013]
- 0.0000029 mM for 4-hydroxy-6-[2-(4-methoxyphenyl)ethyl]pyridazin-3(2H)-one (in 50 mM potassium phosphate buffer (pH 7.5), at 22°C); Homo sapiens [Hondo 2013]
- 0.000003 mM for 5-chloro-6-fluoro-3-hydroxy-1,8-naphthyridin-2(1H)-one hydrobromide (pH 8.5, recombinant enzyme, with substrate D-serine); Homo sapiens [Duplantier 2009]
- 0.000003 mM for 8-fluoro-3-hydroxyquinolin-2(1H)-one (pH 8.5, recombinant enzyme, with substrate D-serine); Homo sapiens [Duplantier 2009]
- 0.0000031 mM for 6-[2-(4-fluorophenyl)ethyl]-4-hydroxypyridazin-3(2H)-one (in 50 mM potassium phosphate buffer (pH 7.5), at 22°C); Homo sapiens [Hondo 2013]
- 0.0000038 mM for 4-hydroxy-6-(2-phenylethyl)pyridazin-3(2H)-one (in 50 mM potassium phosphate buffer (pH 7.5), at 22°C); Homo sapiens [Hondo 2013]
- 0.0000039 mM for 3-hydroxy-5-(2-phenylethyl)pyridin-2(1H)-one (in 50 mM potassium phosphate buffer (pH 7.5), at 22°C); Homo sapiens [Hondo 2013]
- 0.000004 mM for 3-hydroxyquinolin-2(1H)-one (pH 8.5, recombinant enzyme, with substrate D-serine); Homo sapiens [Duplantier 2009]
- 0.000004 mM for 3-hydroxyquinolin-2-(1H)-one (pH and temperature not specified in the publication); Homo sapiens [Pollegioni 2011]
- 0.000004 mM for 3-hydroxyquinoline-2-(1H)-one (at pH 7.0 and 25°C); Homo sapiens [Sacchi 2012]
- 0.000004 mM for 5-chloro-3-hydroxyquinolin-2(1H)-one (pH 8.5, recombinant enzyme, with substrate D-serine); Homo sapiens [Duplantier 2009]
- 0.000004 mM for 5-chloro-6-fluoro-3-hydroxy-1,8-naphthyridin-2(1H)-one hydrobromide (pH 8.5, recombinant enzyme, with substrate D-serine); Rattus norvegicus [Duplantier 2009]
- 0.0000047 mM for 6-(2-cyclohexylethyl)-4-hydroxypyridazin-3(2H)-one (in 50 mM potassium phosphate buffer (pH 7.5), at 22°C); Homo sapiens [Hondo 2013]
- 0.0000049 mM for 4-hydroxy-6-(1-phenylethyl)pyridazin-3(2H)-one (in 50 mM potassium phosphate buffer (pH 7.5), at 22°C); Homo sapiens [Hondo 2013]
- 0.000005 mM for 5-chloro-6-fluoro-3-hydroxyquinolin-2(1H)-one (pH 8.5, recombinant enzyme, with substrate D-serine); Homo sapiens [Duplantier 2009]
- 0.0000069 mM for 3-hydroxyquinolin-2(1H)-one (in 50 mM potassium phosphate buffer (pH 7.5), at 22°C); Homo sapiens [Hondo 2013]
- 0.000008 mM for 3-hydroxy-1,8-naphthyridin-2(1H)-one hydrobromide (pH 8.5, recombinant enzyme, with substrate D-serine); Homo sapiens [Duplantier 2009]
- 0.000008 mM for 5-ethyl-3-hydroxyquinolin-2(1H)-one (pH 8.5, recombinant enzyme, with substrate D-serine); Homo sapiens [Duplantier 2009]
- 0.000008 mM for 5-fluoro-3-hydroxyquinolin-2(1H)-one (pH 8.5, recombinant enzyme, with substrate D-serine); Homo sapiens [Duplantier 2009]
- 0.0000084 mM for 4-hydroxy-6-[2-[2-(trifluoromethyl)phenyl]ethyl]pyridazin-3(2H)-one (in 50 mM potassium phosphate buffer (pH 7.5), at 22°C); Homo sapiens [Hondo 2013]
- 0.000009 mM for 3-hydroxy-1,8-naphthyridin-2(1H)-one hydrobromide (pH 8.5, recombinant enzyme, with substrate D-serine); Homo sapiens [Duplantier 2009]
- 0.000009 mM for 6-fluoro-3-hydroxyquinolin-2(1H)-one (pH 8.5, recombinant enzyme, with substrate D-serine); Homo sapiens [Duplantier 2009]
- 0.00001 mM for 7-fluoro-3-hydroxyquinolin-2(1H)-one (pH 8.5, recombinant enzyme, with substrate D-serine); Homo sapiens [Duplantier 2009]
- 0.000012 mM for 4-hydroxy-6-[2-[4-(trifluoromethyl)phenyl]ethyl]pyridazin-3(2H)-one (in 50 mM potassium phosphate buffer (pH 7.5), at 22°C); Homo sapiens [Hondo 2013]
- 0.000013 mM for 4-hydroxy-6-(3-phenylpropyl)pyridazin-3(2H)-one (in 50 mM potassium phosphate buffer (pH 7.5), at 22°C); Homo sapiens [Hondo 2013]
- 0.000013 mM for 6-[2-(3,5-dimethoxyphenyl)ethyl]-4-hydroxypyridazin-3(2H)-one (in 50 mM potassium phosphate buffer (pH 7.5), at 22°C); Homo sapiens [Hondo 2013]
- 0.000016 mM for 3-hydroxy-5-methylquinolin-2(1H)-one (pH 8.5, recombinant enzyme, with substrate D-serine); Homo sapiens [Duplantier 2009]
- 0.00003 mM for 3-[[(4-chlorophenyl)methyl]sulfanyl]-5-hydroxy-1,2,4-triazin-6(1H)-one (pH and temperature not specified in the publication); Homo sapiens [Hin 2016]
- 0.00003 mM for 3-[[(6-fluoronaphthalen-2-yl)methyl]sulfanyl]-5-hydroxy-1,2,4-triazin-6(1H)-one (pH and temperature not specified in the publication); Homo sapiens [Hin 2016]
- 0.000032 mM for 3-hydroxy-1,6-naphthyridin-2(1H)-one hydrobromide (pH 8.5, recombinant enzyme, with substrate D-serine); Homo sapiens [Duplantier 2009]
- 0.000033 mM for 8-chloro-3-hydroxyquinolin-2(1H)-one (pH 8.5, recombinant enzyme, with substrate D-serine); Homo sapiens [Duplantier 2009]
- 0.000038 mM for 3-hydroxy-8-methylquinolin-2(1H)-one (pH 8.5, recombinant enzyme, with substrate D-serine); Homo sapiens [Duplantier 2009]
- 0.00004 mM for 5-chloro-3-hydroxyquinolin-2(1H)-one (pH 8.5, recombinant enzyme, with substrate D-serine); Rattus norvegicus [Duplantier 2009]
- 0.000043 mM for 3-hydroxyquinolin-2-one (at pH 8.2 and 37°C); Homo sapiens [Xie 2016]
- 0.000047 mM for 5-chloro-3-hydroxypyridin-2(1H)-one (in 50 mM potassium phosphate buffer (pH 7.5), at 22°C); Homo sapiens [Hondo 2013]
- 0.00005 mM for 3-[[(3,4-dichlorophenyl)methyl]sulfanyl]-5-hydroxy-1,2,4-triazin-6(1H)-one (pH and temperature not specified in the publication); Homo sapiens [Hin 2016]
- 0.00005 mM for 5-chloro-6-fluoro-3-hydroxyquinolin-2(1H)-one (pH 8.5, recombinant enzyme, with substrate D-serine); Rattus norvegicus [Duplantier 2009]
- 0.00005 mM for 5-hydroxy-3-[[(4-iodophenyl)methyl]sulfanyl]-1,2,4-triazin-6(1H)-one (pH and temperature not specified in the publication); Homo sapiens [Hin 2016]
- 0.00005 mM for 6-hydroxy-2-[(naphthalen-1-yl)methyl]-1,2,4-triazine-3,5(2H,4H)-dione (at pH 8.5 and 25°C); Homo sapiens [Hin 2015]
- 0.00006 mM for 3-[[(2H-1,3-benzodioxol-5-yl)methyl]sulfanyl]-5-hydroxy-1,2,4-triazin-6(1H)-one (pH and temperature not specified in the publication); Homo sapiens [Hin 2016]
- 0.00006 mM for 5-hydroxy-3-(2-phenylethyl)-1,2,4-triazin-6(1H)-one (pH and temperature not specified in the publication); Homo sapiens [Hin 2016]
- 0.000063 mM for 6-[2-[3,5-bis(trifluoromethyl)phenyl]ethyl]-4-hydroxypyridazin-3(2H)-one (in 50 mM potassium phosphate buffer (pH 7.5), at 22°C); Homo sapiens [Hondo 2013]
- 0.00007 mM for 3-benzyl-5-hydroxy-1,2,4-triazin-6(1H)-one (pH and temperature not specified in the publication); Homo sapiens [Hin 2016]
- 0.00007 mM for 6-hydroxy-2-(2-phenylethyl)-1,2,4-triazine-3,5(2H,4H)-dione (at pH 8.5 and 25°C); Homo sapiens [Hin 2015]
- 0.00009 mM for 3-[[([1,1'-biphenyl]-4-yl)methyl]sulfanyl]-5-hydroxy-1,2,4-triazin-6(1H)-one (pH and temperature not specified in the publication); Homo sapiens [Hin 2016]
- 0.00009 mM for 4,5-dichlorothiophene-2-carboxylic acid (pH 8.5, 23°C); Homo sapiens [Kato 2018]
- 0.00009 mM for 6-chlorobenzo[d]isoxazol-3-ol (at pH 8.2 and 37°C); Rattus norvegicus [Xie 2016]
- 0.000094 mM for 3-hydroxyquinolin-2-one (at pH 8.2 and 37°C); Rattus norvegicus [Xie 2016]
- 0.0001 mM for 2-[[(3,4-dichlorophenyl)sulfanyl]methyl]-5-hydroxy-4H-pyran-4-one (pH and temperature not specified in the publication); Homo sapiens [Raje 2013]
- 0.0001 mM for 3-(benzylsulfanyl)-5-hydroxy-1,2,4-triazin-6(1H)-one (pH and temperature not specified in the publication); Homo sapiens [Hin 2016]
- 0.0001 mM for 3-hydroxyquinolin-2-one (at pH 8.2 and 37°C); Sus scrofa [Xie 2016]
- 0.0001 mM for 6-hydroxy-2-(2-(naphthalen-1-yl)ethyl)-1,2,4-triazine-3,5-(2H,4H)-dione (at pH 8.5 and 25°C); Homo sapiens [Hin 2015]
- 0.0001 mM for 7-chloro-3-hydroxyquinolin-2(1H)-one (pH 8.5, recombinant enzyme, with substrate D-serine); Homo sapiens [Duplantier 2009]
- 0.00011 mM for 6-chlorobenzo[d]isoxazol-3-ol (at pH 8.2 and 37°C); Homo sapiens [Xie 2016]
- 0.000114 mM for 4H-thieno [3,2-b]pyrrole-5-carboxylic acid; Rattus norvegicus [Smith 2009]
- 0.00012 mM for 6-[(E)-2-(4-chlorophenyl)vinyl]-4-hydroxypyridazin-3(2H)-one (in 50 mM potassium phosphate buffer (pH 7.5), at 22°C); Homo sapiens [Hondo 2013]
- 0.000128 mM for 3-hydroxy-1,5-naphthyridin-2(1H)-one hydrobromide (pH 8.5, recombinant enzyme, with substrate D-serine); Homo sapiens [Duplantier 2009]
- 0.00014 mM for 3-hydroxy-5-methylpyridin-2(1H)-one (in 50 mM potassium phosphate buffer (pH 7.5), at 22°C); Homo sapiens [Hondo 2013]
- 0.00014 mM for 8-chloro-1,4-dihydropyrido[2,3-b]pyrazine-2,3-dione (at pH 8.2 and 37°C); Rattus norvegicus [Xie 2016]
- 0.000141 mM for 4H-furo[3,2-b]pyrrole-5-carboxylic acid; Homo sapiens [Sparey 2008]
- 0.000141 mM for 4H-furo[3,2-b]pyrrole-5-carboxylic acid (at pH 7.0 and 25°C); Homo sapiens [Sacchi 2012]
- 0.000145 mM for 4H-thieno [3,2-b]pyrrole-5-carboxylic acid; Homo sapiens [Smith 2009]
- 0.000145 mM for 4H-thieno[3,2-b] pyrrole-5-carboxylic acid; Homo sapiens, Rattus norvegicus [Williams 2009]
- 0.000145 mM for 4H-thieno[3,2-b]pyrrole-5-carboxylic acid (at pH 7.0 and 25°C); Homo sapiens [Sacchi 2012]
- 0.00015 mM for 7-fluoro-8-methyl-1,4-dihydropyrido[2,3-b]pyrazine-2,3-dione (at pH 8.2 and 37°C); Rattus norvegicus, Sus scrofa [Xie 2016]
- 0.000155 mM for 6-chloro-3-hydroxyquinolin-2(1H)-one (pH 8.5, recombinant enzyme, with substrate D-serine); Homo sapiens [Duplantier 2009]
- 0.00018 mM for 6-chlorobenzo[d]isoxazol-3-ol (at pH 7.0 and 25°C); Homo sapiens [Sacchi 2012]
- 0.00018 mM for 8-chloro-1,4-dihydropyrido[2,3-b]pyrazine-2,3-dione (at pH 8.2 and 37°C); Sus scrofa [Xie 2016]
- 0.00018 mM for 8-fluoro-3-hydroxyquinolin-2(1H)-one (pH 8.5, recombinant enzyme, with substrate D-serine); Rattus norvegicus [Duplantier 2009]
- 0.000188 mM for 6-chlorobenzo[d]isoxazol-3-ol; Rattus norvegicus, Homo sapiens [Ferraris 2008, Williams 2009]
- 0.00019 mM for 6-chlorobenzo[d]isoxazol-3-ol (pH and temperature not specified in the publication); Homo sapiens [Pollegioni 2011]
- 0.000196 mM for 5-fluoro-3-hydroxyquinolin-2(1H)-one (pH 8.5, recombinant enzyme, with substrate D-serine); Rattus norvegicus [Duplantier 2009]
- 0.000197 mM for 3-hydroxy-7-methylquinolin-2(1H)-one (pH 8.5, recombinant enzyme, with substrate D-serine); Homo sapiens [Duplantier 2009]
- 0.0002 mM for 2-[[(4-chlorophenyl)sulfanyl]methyl]-5-hydroxy-4H-pyran-4-one (pH and temperature not specified in the publication); Homo sapiens [Raje 2013]
- 0.0002 mM for 3-[[(1,2-benzoxazol-3-yl)methyl]sulfanyl]-5-hydroxy-1,2,4-triazin-6(1H)-one (pH and temperature not specified in the publication); Homo sapiens [Hin 2016]
- 0.0002 mM for 3-hydroxy-1,8-naphthyridin-2(1H)-one hydrobromide (pH 8.5, recombinant enzyme, with substrate D-serine); Rattus norvegicus [Duplantier 2009]
- 0.0002 mM for 5-hydroxy-2-[(phenylsulfanyl)methyl]-4H-pyran-4-one (pH and temperature not specified in the publication); Homo sapiens [Raje 2013]
- 0.00021 mM for 6-chlorobenzo[d]isoxazol-3-ol (at pH 8.2 and 37°C); Sus scrofa [Xie 2016]
- 0.00021 mM for 8-chloro-1,4-dihydropyrido[2,3-b]pyrazine-2,3-dione (at pH 8.2 and 37°C); Homo sapiens [Xie 2016]
- 0.000215 mM for 3-hydroxyquinolin-2(1H)-one (pH 8.5, recombinant enzyme, with substrate D-serine); Rattus norvegicus [Duplantier 2009]
- 0.00022 mM for 6-hydroxy-2-[(naphthalen-2-yl)methyl]-1,2,4-triazine-3,5(2H,4H)-dione (at pH 8.5 and 25°C); Homo sapiens [Hin 2015]
- 0.00022 mM for 8-bromo-1,4-dihydropyrido[2,3-b]pyrazine-2,3-dione (at pH 8.2 and 37°C); Sus scrofa [Xie 2016]
- 0.00023 mM for 8-bromo-1,4-dihydropyrido[2,3-b]pyrazine-2,3-dione (at pH 8.2 and 37°C); Homo sapiens [Xie 2016]
- 0.000238 mM for 4-[2-(4-chlorophenyl)ethyl]-1H-pyrrole-3-carboxylic acid; Homo sapiens [Sparey 2008]
- 0.00024 mM for 8-bromo-7-chloro-1,4-dihydropyrido[2,3-b]pyrazine-2,3-dione (at pH 8.2 and 37°C); Sus scrofa [Xie 2016]
- 0.000245 mM for 4H-thieno[3,2-b]pyrrole-5-carboxylic acid; Homo sapiens [Sparey 2008]
- 0.00026 mM for 6-hydroxy-2-(3-methylbutyl)-1,2,4-triazine-3,5(2H,4H)-dione (at pH 8.5 and 25°C); Homo sapiens [Hin 2015]
- 0.00026 mM for 7-chloro-8-methyl-1,4-dihydropyrido[2,3-b]pyrazine-2,3-dione (at pH 8.2 and 37°C); Sus scrofa [Xie 2016]
- 0.000269 mM for 6-methyl-1,2-benzisoxazol-3-ol; Rattus norvegicus [Ferraris 2008]
- 0.000269 mM for 6H-thieno[2,3-b]pyrrole-5-carboxylic acid; Homo sapiens [Sparey 2008]
- 0.0003 mM for 2-[[(4-fluorophenyl)sulfanyl]methyl]-5-hydroxy-4H-pyran-4-one (pH and temperature not specified in the publication); Homo sapiens [Raje 2013]
- 0.0003 mM for 3-[[(4-tert-butylphenyl)methyl]sulfanyl]-5-hydroxy-1,2,4-triazin-6(1H)-one (pH and temperature not specified in the publication); Homo sapiens [Hin 2016]
- 0.0003 mM for 6-cyclohexyl-4-hydroxypyridazin-3(2H)-one (in 50 mM potassium phosphate buffer (pH 7.5), at 22°C); Homo sapiens [Hondo 2013]
- 0.000308 mM for 6-fluoro-3-hydroxyquinolin-2(1H)-one (pH 8.5, recombinant enzyme, with substrate D-serine); Rattus norvegicus [Duplantier 2009]
- 0.00031 mM for 6-hydroxy-2-[2-(1H-pyrrolo[2,3-b]pyridin-1-yl)ethyl]-1,2,4-triazine-3,5(2H,4H)-dione (at pH 8.5 and 25°C); Homo sapiens [Hin 2015]
- 0.00033 mM for 6-hydroxy-2-[2-(1H-pyrazol-1-yl)ethyl]-1,2,4-triazine-3,5(2H,4H)-dione (at pH 8.5 and 25°C); Homo sapiens [Hin 2015]
- 0.00034 mM for 7-fluoro-8-methyl-1,4-dihydropyrido[2,3-b]pyrazine-2,3-dione (at pH 8.2 and 37°C); Homo sapiens [Xie 2016]
- 0.000343 mM for 4,5-dichlorofuran-2-carboxylic acid; Homo sapiens [Sparey 2008]
- 0.00036 mM for 2-[[(1Z)-1-chloroprop-1-en-1-yl]sulfanyl]prop-2-enoic acid (pH 8.5, 23°C); Homo sapiens [Kato 2018]
- 0.0004 mM for 7-bromo-8-methyl-1,4-dihydropyrido[2,3-b]pyrazine-2,3-dione (at pH 8.2 and 37°C); Sus scrofa [Xie 2016]

Enzyme: EC 1.4.3.3: D-amino-acid oxidase.

References:
[Dixon 1965a] Dixon, M.; Kleppe, K. D-Amino acid oxidase I. Dissociation and recombination of the holoenzyme (1965), Biochim. Biophys. Acta, 96, 357-367.
[Dixon 1965b] Dixon, M.; Kleppe, K. D-Amino acid oxidase II. specificity, competitive inhibition and reaction sequence (1965), Biochim. Biophys. Acta, 96, 368-382.
[Pollegioni 1992] Pollegioni, L.; Falbo, A.; Pilone, M.S. Specificity and kinetics of Rhodotorula gracilis D-amino acid oxidase (1992), Biochim. Biophys. Acta, 1120, 11-16.
[Yagi 1971] Yagi, K. D-Amino acid oxidase and its complexes (hog kidney) (1971), Methods Enzymol., 17B, 608-622.
[Berg 1976] Berg, C.P.; Rodden, F.A. Purification of D-amino oxidase from Trigonopsis variabilis (1976), Anal. Biochem., 71, 214-222.
[Rosenfeld 1977] Rosenfeld, M.G.; Leiter, E.H. Isolation and characterization of a mitochondrial D-amino acid oxidase from Neurospora crassa (1977), Can. J. Biochem., 55, 66-74.
[Pistorius 1977] Pistorius, E.K.; Voss, H. A D-amino acid oxidase from Chlorella vulgaris (1977), Biochim. Biophys. Acta, 481, 395-406.
[Hamilton 1982] Hamilton, G.A.; Buckthal, D.J. The inhibition of mammalian D-amino acid oxidase by metabolites and drugs. Inferences concerning physiological function (1982), Bioorg. Chem., 11, 350-370.
[Kubicek-Pranz 1985] Kubicek-Pranz, E.M.; Röhr, M. D-amino acid oxidase from the yeast Trigonopsis variabilis (1985), J. Appl. Biochem., 7, 104-113.
[Bergmeyer 1974] Bergmeyer, H.U. D-Aminosäure-Oxydase (1974), Methods Enzym. Anal. , 3rd Ed. (Bergmeyer, H. U. , ed. ), 1, 460-461.
[Yurimoto 2001] Yurimoto, H.; Hasegawa, T.; Sakai, Y.; Kato, N.; Biosci. Biotechnol. Biochem. 65, 627-633 (2001) Characterization and high-level production of D-amino acid oxidase in Candida boidinii
[Parveen 2001] Parveen, Z.; Large, A.; Grewal, N.; Lata, N.; Cancio, I.; Cajaraville, M.P.; Perry, C.J.; Connock, M.J. D-Aspartate oxidase and D-amino acid oxidase are localized in the peroxisomes of terrestrial gastropods (2001), Eur. J. Cell Biol., 80, 651-660.
[Pollegioni 2004] Pollegioni, L.; Caldinelli, L.; Molla, G.; Sacchi, S.; Pilone, M.S. Catalytic properties of D-amino acid oxidase in cephalosporin C bioconversion: a comparison between proteins from different sources (2004), Biotechnol. Prog., 20, 467-473.
[Sarower 2005] Sarower, M.G.; Okada, S.; Abe, H. Catalytic and structural characteristics of carp hepatopancreas D-amino acid oxidase expressed in Escherichia coli (2005), Comp. Biochem. Physiol. B, 140, 417-425.
[Wu 2006] Wu, M.; Zhou, X.J.; Konno, R.; Wang, Y.X. D-dopa is unidirectionally converted to L-dopa by D-amino acid oxidase, followed by dopa transaminase (2006), Clin. Exp. Pharmacol. Physiol., 33, 1042-1046.
[Kawazoe 2006] Kawazoe, T.; Tsuge, H.; Pilone, M.S.; Fukui, K. Crystal structure of human D-amino acid oxidase: context-dependent variability of the backbone conformation of the VAAGL hydrophobic stretch located at the si-face of the flavin ring (2006), Protein Sci., 15, 2708-2717.
[Geueke 2007] Geueke, B.; Weckbecker, A.; Hummel, W. Overproduction and characterization of a recombinant D-amino acid oxidase from Arthrobacter protophormiae (2007), Appl. Microbiol. Biotechnol., 74, 1240-1247.
[Kawazoe 2007a] Kawazoe, T.; Tsuge, H.; Imagawa, T.; Aki, K.; Kuramitsu, S.; Fukui, K. Structural basis of D-DOPA oxidation by D-amino acid oxidase: altersodiumtive pathway for dopamine biosynthesis (2007), Biochem. Biophys. Res. Commun., 355, 385-391.
[Sparey 2008] Sparey, T.; Abeywickrema, P.; Almond, S.; Brandon, N.; Byrne, N.; Campbell, A.; Hutson, P.H.; Jacobson, M.; Jones, B.; Munshi, S.; Pascarella, D.; Pike, A.; Prasad, G.S.; Sachs, N.; Sakatis, M.; Sardana, V.; Venkatraman, S.; Young, M.B. The discovery of fused pyrrole carboxylic acids as novel, potent D-amino acid oxidase (DAO) inhibitors (2008), Bioorg. Med. Chem. Lett., 18, 3386-3391.
[Nahalka 2008] Nahalka, J.; Dib, I.; Nidetzky, B. Encapsulation of Trigonopsis variabilis D-amino acid oxidase and fast comparison of the operational stabilities of free and immobilized preparations of the enzyme (2008), Biotechnol. Bioeng., 99, 251-260.
[Sacchi 2008] Sacchi, S.; Bernasconi, M.; Martineau, M.; Mothet, J.P.; Ruzzene, M.; Pilone, M.S.; Pollegioni, L.; Molla, G. pLG72 modulates intracellular D-serine levels through its interaction with D-amino acid oxidase: Effect on schizophrenia susceptibility (2008), J. Biol. Chem., 283, 22244-22256.
[Iwana 2008] Iwana, S.; Kawazoe, T.; Park, H.K.; Tsuchiya, K.; Ono, K.; Yorita, K.; Sakai, T.; Kusumi, T.; Fukui, K. Chlorpromazine oligomer is a potentially active substance that inhibits human D-amino acid oxidase, product of a susceptibility gene for schizophrenia (2008), J. Enzyme Inhib. Med. Chem., 23, 901-911.
[Ferraris 2008] Ferraris, D.; Duvall, B.; Ko, Y.S.; Thomas, A.G.; Rojas, C.; Majer, P.; Hashimoto, K.; Tsukamoto, T. Synthesis and biological evaluation of D-amino acid oxidase inhibitors (2008), J. Med. Chem., 51, 3357-3359.
[Williams 2009] Williams, M. Commentary: genome-based CNS drug discovery: D-amino acid oxidase (DAAO) as a novel target for antipsychotic medications: progress and challenges (2009), Biochem. Pharmacol., 78, 1360-1365.
[Nguyen 2009] Nguyen, L.P.; Hsu, E.L.; Chowdhury, G.; Dostalek, M.; Guengerich, F.P.; Bradfield, C.A. D-amino acid oxidase generates agonists of the aryl hydrocarbon receptor from D-tryptophan (2009), Chem. Res. Toxicol., 22, 1897-1904.
[Duplantier 2009] Duplantier, A.J.; Becker, S.L.; Bohanon, M.J.; Borzilleri, K.A.; Chrunyk, B.A.; Downs, J.T.; Hu, L.Y.; El-Kattan, A.; James, L.C.; Liu, S.; Lu, J.; Maklad, N.; Mansour, M.N.; Mente, S.; Piotrowski, M.A.; Sakya, S.M.; Sheehan, S.; Steyn, S.J.; Strick, C.A.; Williams, V.A.; Zhang, L. Discovery, SAR, and pharmacokinetics of a novel 3-hydroxyquinolin-2(1H)-one series of potent D-amino acid oxidase (DAAO) inhibitors (2009), J. Med. Chem., 52, 3576-3585.
[Smith 2009] Smith, S.M.; Uslaner, J.M.; Yao, L.; Mullins, C.M.; Surles, N.O.; Huszar, S.L.; McNaughton, C.H.; Pascarella, D.M.; Kandebo, M.; Hinchliffe, R.M.; Sparey, T.; Brandon, N.J.; Jones, B.; Venkatraman, S.; Young, M.B.; Sachs, N.; Jacobson, M.A.; Hutson, P.H. The behavioral and neurochemical effects of a novel D-amino acid oxidase inhibitor compound 8 [4H-thieno [3,2-b]pyrrole-5-carboxylic acid] and D-serine (2009), J. Pharmacol. Exp. Ther., 328, 921-930.
[Zhao 2009a] Zhao, W.J.; Gao, Z.Y.; Wei, H.; Nie, H.Z.; Zhao, Q.; Zhou, X.J.; Wang, Y.X. Spinal D-amino acid oxidase contributes to neuropathic pain in rats (2009), J. Pharmacol. Exp. Ther., 332, 248-254.
[Abou El-Magd 2009] Abou El-Magd, R.; Park, H.; Kawazoe, T.; Iwana, S.; Ono, K.; Chung, S.; Miyano, M.; Yorita, K.; Sakai, T.; Fukui, K.; J. Psychopharmacol. (Oxford) 2009, 1-13 (2009) The effect of risperidone on D-amino acid oxidase activity as a hypothesis for a novel mechanism of action in the treatment of schizophrenia
[Wong 2010] Wong, K.S.; Fong, W.P.; Tsang, P.W. A single Phe54Tyr substitution improves the catalytic activity and thermostability of Trigonopsis variabilis D-amino acid oxidase (2010), New Biotechnol., 27, 78-84.
[Caldinelli 2010] Caldinelli, L.; Molla, G.; Bracci, L.; Lelli, B.; Pileri, S.; Cappelletti, P.; Sacchi, S.; Pollegioni, L. Effect of ligand binding on human D-amino acid oxidase: implications for the development of new drugs for schizophrenia treatment (2010), Protein Sci., 19, 1500-1512.
[Sacchi 2012] Sacchi, S.; Caldinelli, L.; Cappelletti, P.; Pollegioni, L.; Molla, G. Structure-function relationships in human D-amino acid oxidase (2012), Amino Acids, 43, 1833-1850.
[Raje 2013] Raje, M.; Hin, N.; Duvall, B.; Ferraris, D.V.; Berry, J.F.; Thomas, A.G.; Alt, J.; Rojas, C.; Slusher, B.S.; Tsukamoto, T. Synthesis of kojic acid derivatives as secondary binding site probes of D-amino acid oxidase (2013), Bioorg. Med. Chem. Lett., 23, 3910-3913.
[Soma 2013] Soma, H.; Furuya, R.; Kaneko, R.; Tsukamoto, A.; Sirasu, K.; Tanigawa, M.; Nagata, Y. D-Amino acid oxidase and presence of D-proline in Xenopus laevis (2013), Comp. Biochem. Physiol. B, 166, 165-171.
[Kopf 2011] Kopf, J.; Hormigo, D.; Garcia, J.L.; Acebal, C.; de la Mata, I.; Arroyo, M. Inhibition of recombinant d-amino acid oxidase from Trigonopsis variabilis by salts (2011), Enzyme Res., 2011, 158541.
[Frattini 2011] Frattini, L.F.; Piubelli, L.; Sacchi, S.; Molla, G.; Pollegioni, L. Is rat an appropriate animal model to study the involvement of D-serine catabolism in schizophrenia? Insights from characterization of D-amino acid oxidase (2011), FEBS J., 278, 4362-4373.
[Hondo 2013] Hondo, T.; Warizaya, M.; Niimi, T.; Namatame, I.; Yamaguchi, T.; Nakanishi, K.; Hamajima, T.; Harada, K.; Sakashita, H.; Matsumoto, Y.; Orita, M.; Takeuchi, M. 4-Hydroxypyridazin-3(2H)-one derivatives as novel D-amino acid oxidase inhibitors (2013), J. Med. Chem., 56, 3582-3592.
[Pollegioni 2011] Pollegioni, L.; Molla, G. New biotech applications from evolved D-amino acid oxidases (2011), Trends Biotechnol., 29, 276-283.
[Ou 2015] Ou, Q.; Liu, Y.; Deng, J.; Chen, G.; Yang, Y.; Shen, P.; Wu, B.; Jiang, C. A novel D-amino acid oxidase from a contaminated agricultural soil metagenome and its characterization (2015), Antonie van Leeuwenhoek, 107, 1615-1623 .
[Takahashi 2014] Takahashi, S.; Furukawara, M.; Omae, K.; Tadokoro, N.; Saito, Y.; Abe, K.; Kera, Y. A highly stable d-amino acid oxidase of the thermophilic bacterium Rubrobacter xylanophilus (2014), Appl. Environ. Microbiol., 80, 7219-7229 .
[Hin 2016] Hin, N.; Duvall, B.; Berry, J.F.; Ferraris, D.V.; Rais, R.; Alt, J.; Rojas, C.; Slusher, B.S.; Tsukamoto, T. D-Amino acid oxidase inhibitors based on the 5-hydroxy-1,2,4-triazin-6(1H)-one scaffold (2016), Bioorg. Med. Chem. Lett., 26, 2088-2091 .
[Xie 2016] Xie, D.; Lu, J.; Xie, J.; Cui, J.; Li, T.F.; Wang, Y.C.; Chen, Y.; Gong, N.; Li, X.Y.; Fu, L.; Wang, Y.X. Discovery and analgesic evaluation of 8-chloro-1,4-dihydropyrido[2,3-b]pyrazine-2,3-dione as a novel potent D-amino acid oxidase inhibitor (2016), Eur. J. Med. Chem., 117, 19-32 .
[Hopkins 2013] Hopkins, S.C.; Heffernan, M.L.; Saraswat, L.D.; Bowen, C.A.; Melnick, L.; Hardy, L.W.; Orsini, M.A.; Allen, M.S.; Koch, P.; Spear, K.L.; Foglesong, R.J.; Soukri, M.; Chytil, M.; Fang, Q.K.; Jones, S.W.; Varney, M.A.; Panatier, A.; Oliet, S.H.; Pollegioni, L.; Piubelli, L.; Molla, G.; Nardini, M.; Large, T.H. Structural, kinetic, and pharmacodynamic mechanisms of D-amino acid oxidase inhibition by small molecules (2013), J. Med. Chem., 56, 3710-3724 .
[Hin 2015] Hin, N.; Duvall, B.; Ferraris, D.; Alt, J.; Thomas, A.G.; Rais, R.; Rojas, C.; Wu, Y.; Wozniak, K.M.; Slusher, B.S.; Tsukamoto, T. 6-Hydroxy-1,2,4-triazine-3,5(2H,4H)-dione derivatives as novel D-amino acid oxidase inhibitors (2015), J. Med. Chem., 58, 7258-7272 .
[Kato 2018] Kato, Y.; Hin, N.; Maita, N.; Thomas, A.G.; Kurosawa, S.; Rojas, C.; Yorita, K.; Slusher, B.S.; Fukui, K.; Tsukamoto, T. Structural basis for potent inhibition of D-amino acid oxidase by thiophene carboxylic acids (2018), Eur. J. Med. Chem., 159, 23-34 .
[Murtas 2017] Murtas, G.; Sacchi, S.; Valentino, M.; Pollegioni, L. Biochemical properties of human D-amino acid oxidase (2017), Front. Mol. Biosci., 4, 88 .
[Rachadech 2020] Rachadech, W.; Kato, Y.; Abou El-Magd, R.M.; Shishido, Y.; Kim, S.H.; Sogabe, H.; Maita, N.; Yorita, K.; Fukui, K. P219L substitution in human D-amino acid oxidase impacts the ligand binding and catalytic efficiency (2020), J. Biochem., 168, 557-567 .
[Shimekake 2019] Shimekake, Y.; Furuichi, T.; Abe, K.; Kera, Y.; Takahashi, S. A novel thermostable D-amino acid oxidase of the thermophilic fungus Rasamsonia emersonii strain YA (2019), Sci. Rep., 9, 11948 .